# versiconol:NADP+ oxidoreductase
KEGG reaction R10400

Equation:
Versiconol + NADP+ <=> Versiconal + NADPH + H+

Compounds:
* NADPH (C00005, C21H30N7O17P3)
* NADP+ (C00006, C21H29N7O17P3)
* H+ (C00080, H)
* Versiconal (C20507, C18H14O8)
* Versiconol (C20508, C18H16O8)

Substrate-product pairs:
* NADPH / NADP+ (RC00001)
* Versiconal / Versiconol (RC03145)

Pathways:
* Aflatoxin biosynthesis (map00254)
* Biosynthesis of secondary metabolites (map01110)

Enzymes:
* versiconal hemiacetal acetate reductase (EC 1.1.1.353)

Orthologs:
* versiconal hemiacetal acetate reductase (VRDA, K17647)

Cross-references:
* RHEA: 35702
